Organism: Streptococcus agalactiae serotype Ia (strain ATCC 27591 / A909 / CDC SS700)

Sub-pathway: N-acetyl-alpha-D-glucosamine 1-phosphate from alpha-D-glucosamine 6-phosphate (route II)
Step 2 of 2: Bifunctional protein GlmU, gene glmU (SAK_1561), UniProt Q3JZY6, EC 2.7.7.23, 2.3.1.157
  alpha-D-glucosamine 1-phosphate + acetyl-CoA = N-acetyl-alpha-D-glucosamine 1-phosphate + CoA + H(+) [RHEA:13725]
  N-acetyl-alpha-D-glucosamine 1-phosphate + UTP + H(+) = UDP-N-acetyl-alpha-D-glucosamine + diphosphate [RHEA:13509]
  Cofactors: Mg(2+)
  Location: Cytoplasm
  Evidence for the pathway: by sequence model

Sub-pathway: UDP-N-acetyl-alpha-D-glucosamine from N-acetyl-alpha-D-glucosamine 1-phosphate
Step 1 of 1: Bifunctional protein GlmU, gene glmU (SAK_1561), UniProt Q3JZY6, EC 2.7.7.23, 2.3.1.157
  alpha-D-glucosamine 1-phosphate + acetyl-CoA = N-acetyl-alpha-D-glucosamine 1-phosphate + CoA + H(+) [RHEA:13725]
  N-acetyl-alpha-D-glucosamine 1-phosphate + UTP + H(+) = UDP-N-acetyl-alpha-D-glucosamine + diphosphate [RHEA:13509]
  Cofactors: Mg(2+)
  Location: Cytoplasm
  Evidence for the pathway: by sequence model

Pathway: UDP-N-acetyl-alpha-D-glucosamine biosynthesis (nucleotide-sugar biosynthesis) in Streptococcus agalactiae serotype Ia (strain ATCC 27591 / A909 / CDC SS700).
